UDP-2-acetamido-2,6-dideoxy-beta-L-arabino-hexos-4-ulose (cpd21066) in ModelSEED biochemistry

formula C17H23N3O16P2, charge -2, mass 589.0; SMILES CC(=O)N[C@H]1[C@@H](OP(=O)([O-])OP(=O)([O-])OC[C@H]2O[C@@H](n3ccc(=O)[nH]c3=O)[C@H](O)[C@@H]2O)O[C@@H](C)C(=O)[C@@H]1O; InChIKey XBILTLYIKDPORV-QEEJMIEASA-L

Synonyms: UDP-2-acetamido-2,6-dideoxy-beta-L-arabino-4-hexulose; UDP-2-acetamido-2,6-dideoxy-beta-L-arabino-hex-4-ulose; UDP-2-acetamido-2,6-dideoxy-beta-L-arabino-hex-4-ulose dianion; uridine 5'-[3-(2-acetamido-2,6-dideoxy-beta-L-arabino-hexopyranosyl-4-ulose) diphosphate]

KEGG C19823; MetaCyc CPD-10750; ChEBI 60101

Formed in:
- UDP-N-acetylglucosamine => H2O + UDP-2-acetamido-2,6-dideoxy-beta-L-arabino-hexos-4-ulose (rxn16543, EC 4.2.1.115)
- 2-Oxoglutarate + UDP-4-amino-4,6-dideoxy-N-acetyl-beta-L-altrosamine <=> L-Glutamate + UDP-2-acetamido-2,6-dideoxy-beta-L-arabino-hexos-4-ulose (rxn16666, EC 2.6.1.92)
- NADP + UDP-2-acetamido-2,6-dideoxy-beta-L-talose <=> NADPH + H+ + UDP-2-acetamido-2,6-dideoxy-beta-L-arabino-hexos-4-ulose (rxn40409, EC 1.1.1.367)
- NAD-P-OR-NOP + UDP-2-acetamido-2,6-dideoxy-beta-L-talose <=> H+ + UDP-2-acetamido-2,6-dideoxy-beta-L-arabino-hexos-4-ulose + NADH-P-OR-NOP (rxn42800, EC 1.1.1.367)
- 2-Oxoglutarate + UDP-2-amino-4-acetamido-2,4,6-trideoxy-beta-L-idopyranose <=> L-Glutamate + UDP-2-acetamido-2,6-dideoxy-beta-L-arabino-hexos-4-ulose (rxn48067)
- UDP-2-acetamido-2,6-dideoxy-alpha-D-xylo-4-hexulose <=> UDP-2-acetamido-2,6-dideoxy-beta-L-arabino-hexos-4-ulose (rxn48438)
Consumed in:
- UDP-2-acetamido-2,6-dideoxy-beta-L-arabino-hexos-4-ulose <=> UDP-2-acetamido-2,6-dideoxy-beta-L-lyxo-4-hexulose (rxn47492)
- NADH + H+ + UDP-2-acetamido-2,6-dideoxy-beta-L-arabino-hexos-4-ulose <=> NAD + UDP-2-acetamido-2,6-dideoxy-beta-L-talose (rxn51119)